One subsystem of iECIAI1_1343, a genome-scale metabolic model of Escherichia coli IAI1: 1 reaction and 1 gene.
The model file names no subsystems; reactions are grouped by the subsystem or pathway that their identifiers have in BiGG, VMH, KEGG or MetaCyc, so a group may be only a fragment of its pathway.

reaction | equation | compartment | EC | gene rule | PMID
Selenophosphate synthase | ATP C10H12N5O13P3 + H2O + Selenide => AMP C10H12N5O7P + Phosphate + Selenophosphate | cytosol | 2.7.9.3 | selD [ECIAI1_1825] | -

Subsystem: Selenoamino acid metabolism